1,3-di(1H-indol-3-yl)propan-2-one
Homo sapiens, Comparative Toxicogenomics Database, MeSH C547592

Interactions in context:
- 1,3-di(1H-indol-3-yl)propan-2-one binds to and results in increased activity of AHR protein (PMID 19860415)
